Polypeptide chain elongation in Streptococcus agalactiae serotype III (strain NEM316)

Class: Protein biosynthesis

Member: Elongation factor P, gene efp (gbs1739), UniProt P64040
  Location: Cytoplasm
  Function: Involved in peptide bond synthesis. Stimulates efficient translation and peptide-bond synthesis on native or reconstituted 70S ribosomes in vitro. Probably functions indirectly by altering the affinity of the ribosome for aminoacyl-tRNA, thus increasing their reactivity as acceptors for peptidyl transferase.
  Evidence for the pathway: by sequence model
